# 1-O-Hexadecyl-lyso-sn-glycero-3-phosphocholine
KEGG compound C13903
Also called: 1-O-Hexadecyl-2-lyso-sn-glycero-3-phosphocholine

Properties
- Formula: C24H52NO6P
- Exact mass: 481.3532
- Mol weight: 481.65

Classification
- Lipids > GP  Glycerophospholipids > GP01 Glycerophosphocholines > GP0106 Monoalkylglycerophosphocholines

Cross-references
- PubChem: 854148
- ChEBI: 34114
- NIKKAJI: J481.547E J717.123D
